A compound

Properties:
- Formula: C21H29FO3
- Exact mass: 348.2101
- Mol weight: 348.4516

This compound is 21-Fluoro-11beta-hydroxypregn-4-ene-3,20-dione.
KEGG compound C15098
Also called: 21-Fluoro-11beta-hydroxyprogesterone

Cross-references:
- PubChem: 17396095
- ChEBI: 79617
- NIKKAJI: J2.792.715G
